Relations of Homo sapiens RPL21P62 in Comparative Toxicogenomics Database, through Pathway Commons
Gene-to-gene relations here were derived automatically, often by joining two papers through a shared chemical. They need not mean that one gene acts on the other.

RPL21P62 has its expression controlled by INS [PMID 28628672].
RPL21P62 is affected by 3-isobutyl-1-methyl-7H-xanthine [PMID 28628672]; bisphenol A [PMID 28628672]; dexamethasone [PMID 28628672]; indometacin [PMID 28628672].